Canonical NFKB pathway
Notch and NF-κB: Coach and Players of Regulatory T-Cell Response in Cancer. Francesca Ferrandino, et al. Front Immunol. 2018;9:2165. PMC6193072, F1

Canonical NF-κB pathway is central to intrinsic Notch1- and Notch3-modulated Treg cell function within tumor microenvironment. Two NF-κB negative regulators, A20 and CYLD, on removal of nonproteolytic K63-linked polyubiquitin chains from signaling molecules, interfere with the preTCR/TCR pathway, leading to NF-κB activation. For a pharmacological approach, pentoxifylline (PTXF) that selectively degrades c-Rel is indicated, as well as inhibitors of Treg-mediated suppression activity by CXCR4 antagonists, such as plerixafor (AMD3100) or peptide R-29. The dotted line refers to hypothetical Notch1- and/or Notch3-induced CXCR4 modulation in Treg cells, whereas the black curved-line indicates the Notch3-enhanced CTLA4 expression in N3-ICtg Tregs (). Cancer-associated cells once activated in a tumor microenvironment can express many proinflammatory genes, including stromal cell-derived factor 1 (SDF1), the cognate ligand of CXCR4, partly in an NF-κB-dependent manner (). pTα-chain (preTCR) and T-cell receptor (TCR); IκBα, inhibitor of NF-κBα.

Candidate Homo sapiens genes, from OCR of the figure and alias matching: RELB, MALT1, BCL10, CYLD, FOXP3, CXCR4
Candidate Mus musculus genes, from OCR of the figure and alias matching: Relb, Malt1, Bcl10, Cyld, Foxp3, Cxcr4, mn, ba
